Organism: Saccharomyces cerevisiae
Category: Metabolite Pathway / Metabolic

Summary
Ubiquinone is also known as coenzyme Q10. It is a 1,4-benzoquinone, where Q refers to the quinone chemical group, and 10 refers to the isoprenyl chemical subunits. Ubiquinone is a carrier of hydrogen atoms (protons plus electrons) and functions as an ubiquitous coenzyme in redox reactions, where it is first reduced to the enzyme-bound intermediate radical semiquinone and in a second reduction to ubiquinol (Dihydroquinone; CoQH2). Ubiquinone is not tightly bound or covalently linked to any known protein complex but is very mobile. In eukaryotes ubiquinones were found in the inner mito-chondrial membrane and in other membranes such as the endoplasmic reticulum, Golgi vesicles, lysosomes and peroxisomes. The benzoquinone portion of Coenzyme Q10 is synthesized from tyrosine, whereas the isoprene sidechain is synthesized from acetyl-CoA through the mevalonate pathway. The mevalonate pathway is also used for the first steps of cholesterol biosynthesis. The enzyme para-hydroxybenzoate polyprenyltransferase catalyzes the condensation of p-hydroxybenzoate with polyprenyl diphosphate to generate ubiquinone.

Metabolites
2-Hexaprenyl-3-methyl-5-hydroxy-6-methoxy-1,4-benzoquinone; 2-Hexaprenyl-3-methyl-6-methoxy-1,4 benzoquinone; 2-Hexaprenyl-6-methoxy-1,4-benzoquinone; 2-Hexaprenyl-6-methoxyphenol; 3-Hexaprenyl-4,5-Dihydroxybenzoic acid; 3-Hexaprenyl-4-hydroxy-5-methoxybenzoic acid; 3-Hexaprenyl-4-hydroxybenzoic acid; 4-Hydroxybenzoic acid; All-trans-hexaprenyl diphosphate; Hydrogen Ion; NADP; NADPH; Oxygen; Pyrophosphate; S-Adenosylhomocysteine; S-Adenosylmethionine; Ubiquinone-6; Water

Reactions and transport
1. 4-Hydroxybenzoic acid + All-trans-hexaprenyl diphosphate => Pyrophosphate + 3-Hexaprenyl-4-hydroxybenzoic acid; EC 2.5.1.39; in Mitochondrion
2. 3-Hexaprenyl-4-hydroxybenzoic acid => 3-Hexaprenyl-4,5-Dihydroxybenzoic acid; spontaneous; in Mitochondrion
3. S-Adenosylmethionine + 3-Hexaprenyl-4,5-Dihydroxybenzoic acid => 3-Hexaprenyl-4-hydroxy-5-methoxybenzoic acid + S-Adenosylhomocysteine; in Mitochondrion
4. 3-Hexaprenyl-4-hydroxy-5-methoxybenzoic acid => 2-Hexaprenyl-6-methoxyphenol; spontaneous; in Mitochondrion
5. 2-Hexaprenyl-6-methoxyphenol + Oxygen => Water + 2-Hexaprenyl-6-methoxy-1,4-benzoquinone; EC 1.14.13.-; in Mitochondrion
6. S-Adenosylmethionine + 2-Hexaprenyl-6-methoxy-1,4-benzoquinone => 2-Hexaprenyl-3-methyl-6-methoxy-1,4 benzoquinone + S-Adenosylhomocysteine; EC 2.1.1.201; in Mitochondrion
7. NADPH + 2-Hexaprenyl-3-methyl-6-methoxy-1,4 benzoquinone + Hydrogen Ion + Oxygen => 2-Hexaprenyl-3-methyl-5-hydroxy-6-methoxy-1,4-benzoquinone + Water + NADP; in Mitochondrion
8. 2-Hexaprenyl-3-methyl-5-hydroxy-6-methoxy-1,4-benzoquinone + S-Adenosylmethionine => Ubiquinone-6 + S-Adenosylhomocysteine; in Mitochondrion

References
PMID 2198286, PMID 14701817, PMID 11469793, PMID 620805, PMID 9083048, PMID 17391640, PMID 8703953

Pathway: Ubiquinone Biosynthesis (SMP0002372, PW002473)